Candidate Homo sapiens genes, from OCR of the figure and alias matching: BCL2L11, PMAIP1, MCL1, BID, BAK1

Caption: Cell extrinsic and intrinsic cellular stress engages mitochondrial apoptosis through BCL-2 family proteins, which regulate mitochondrial integrity, as shown on the right side of the figure. The extrinsic stress pathway is mounted by ligand binding of death receptors at the plasma membrane resulting in caspase 8-mediated activation of BID (not shown). The intrinsic pathway is poorly characterized in different cell types upstream of BH3-only proteins, and depending on the stress its engagement results in heterogeneous upregulation of BH3-only activities. For example, BIM is upregulated in response to kinase inhibitors and microtubule stabilizing drugs []. When the stress activates enough of the pro-apoptotic BH3-only proteins to overcome the anti-apoptotic response, the effectors BAK and BAX are directly activated by BID, BIM, and potentially other BH3-only proteins, and form pores in the outer mitochondrial membrane (OMM) releasing cytochrome c (cyt c), a process known as the mitochondrial outer membrane permeabilization (MOMP). Cyt c triggers the activation of the downstream caspase cascade leading to apoptosis (not shown). The unified model of BCL-2 family protein function in MOMP is depicted at the left. IMM, inner mitochondrial membrane. IMS, inter membrane space. See also for a detailed description of BCL-2 family proteins.
Paper: Many players in BCL-2 family affairs. Tudor Moldoveanu, et al. Trends Biochem Sci. ;39(3):101-111. PMC4005919, F1
Pathway figure: Many players in BCL-2 family affairs
